# Clofibride (INN)
KEGG drug D07188

Properties:
- Formula: C16H22ClNO4
- Exact mass: 327.1237
- Mol weight: 327.80

Efficacy:
- Antihyperlipidemic

Class:
- Hypolipidemic agent
- DG01946  Hypolipidemic agent
- DG01733  PPAR alpha agonist
- DG01547  Fibrate

Classification:
- Anatomical Therapeutic Chemical (ATC) classification > C CARDIOVASCULAR SYSTEM > C10 LIPID MODIFYING AGENTS > C10A LIPID MODIFYING AGENTS, PLAIN > C10AB Fibrates > C10AB10 Clofibride
- Drug groups > Hypolipidemic agent > DG01946  Hypolipidemic agent > DG01733  PPAR alpha agonist > DG01547  Fibrate

Comment:
- Clofibrate derivative
- ATC code: C10AB10

Cross-references:
- CAS: 26717-47-5
- PubChem: 51091526
- LigandBox: D07188
- NIKKAJI: J10.437J
